Col6a1 (MGI:MGI:88459)
GO-CAM causal activity model. Organism: Mus musculus.

Annotated activities:
- Col6a1 has collagen binding [sequence orthology: PMID 18400749]
- Col6a1 acts causally upstream of or within cellular response to amino acid stimulus (occurs in liver) [direct assay: PMID 20548288]
- Col6a1 has platelet-derived growth factor binding [sequence orthology: GO_REF:0000008]
Other statements:
- Col6a1 (located in extracellular matrix (part of embryo)) [direct assay: PMID 8806434]
- Col6a1 (located in extracellular matrix (part of upper arm muscle; part of cell of skeletal muscle)) [direct assay: PMID 16810681]
- Col6a1 (located in extracellular region) [sequence orthology: PMID 18400749]
- Col6a1 (located in sarcolemma (part of upper arm muscle; part of cell of skeletal muscle)) [direct assay: PMID 16810681]
- Col6a1 (part of protein-containing complex) [sequence orthology: PMID 18400749]